Pathway figure: Effect of Acacia catechu (L.f.) Willd. on Oxidative Stress with Possible Implications in Alleviating Selected Cognitive Disorders
Paper: Effect of Acacia catechu (L.f.) Willd. on Oxidative Stress with Possible Implications in Alleviating Selected Cognitive Disorders. Manas Ranjan Saha, et al. PLoS One. 2016;11(3):e0150574. PMC4780764, F7

Caption: . Schematic representation of possible biosynthetic pathway of catecholamines identified in ACL extract.
